Pathway: L-asparagine biosynthesis
Organism: Clostridium perfringens (strain 13 / Type A)

Class: Amino-acid biosynthesis

Sub-pathway: L-asparagine from L-aspartate (ammonia route)
Step 1 of 1: Aspartate--ammonia ligase, gene asnA (CPE1978), UniProt Q8XIY5, EC 6.3.1.1
  L-aspartate + NH4(+) + ATP = L-asparagine + AMP + diphosphate + H(+) [RHEA:11372]
  Location: Cytoplasm
  Evidence for the pathway: by sequence model
